ETS1 (ETS proto-oncogene 1, transcription factor) (part 1 of 2)
Homo sapiens, CollecTRI2

Regulator class: DNA-binding transcription factor
Content: signed links from curated resources and from text mining of abstracts (ExTRI2); counts in brackets are statements of an increase or a decrease

Activated targets (357):
- ABCB1: ExTRI2, TRRUST, TFactS, SIGNOR, GEREDB, NTNU Curated, DoRothEA_A (19 up, 1 down); PMID 20392592, 11483599, 22206665, 9584201, 32131547, 24602286
- ACVRL1 (activin A receptor like type 1): ExTRI2 (2 up, 0 down); PMID 35894043
- AIRE (autoimmune regulator): ExTRI2; PMID 16890195
- ANG: NTNU Curated (2 up, 0 down); PMID 15003510, 17287278
- ANGPT2: ExTRI2, HTRI, TRRUST, TFactS, NTNU Curated, DoRothEA_A (16 up, 1 down); PMID 15003510, 17287278, 18720385, 29845518, 26283334, 15284088, 20887338, 31352174
- ANPEP: ExTRI2, TRRUST, TFactS, NTNU Curated, DoRothEA_A (9 up, 0 down); PMID 14507917, 9786929, 7721782, 9528793, 9566892
- APOF: ExTRI2 (2 up, 0 down); PMID 25726912
- ARHGEF2 (Rho/Rac guanine nucleotide exchange factor 2): ExTRI2 (2 up, 0 down); PMID 27835861
- ATP2A3 (ATPase sarcoplasmic/endoplasmic reticulum Ca2+ transporting 3): ExTRI2, TFactS, GOA, SIGNOR, NTNU Curated, DoRothEA_A (8 up, 0 down); PMID 12119294, 16250893
- ATXN2: ExTRI2, TRRUST, NTNU Curated, DoRothEA_A (4 up, 0 down); PMID 22914732
- B3GALT4: ExTRI2; PMID 15498585
- B4GALNT2: ExTRI2; PMID 34500083
- B4GALT1: NTNU Curated; PMID 17656364
- B4GALT5 (beta-1,4-galactosyltransferase 5): ExTRI2, NTNU Curated (2 up, 0 down); PMID 17656364
- BACH1: ExTRI2; PMID 35154476
- BCL2: ExTRI2, GOA, GEREDB, DoRothEA_A (3 up, 0 down); PMID 10698492, 17590421
- BCL2L1: ExTRI2, NTNU Curated (8 up, 1 down); PMID 11278399, 19411629, 31659122
- BID: ExTRI2, DoRothEA_A; PMID 11424091
- BMP4: ExTRI2, TRRUST, TFactS, NTNU Curated, DoRothEA_A (8 up, 0 down); PMID 15695386, 19431154, 20480203, 25564654
- C3AR1: ExTRI2, NTNU Curated (2 up, 0 down); PMID 16253992
- CA1: ExTRI2 (2 up, 0 down); PMID 24185710
- CASP1: ExTRI2, TRRUST, NTNU Curated (10 up, 0 down); PMID 16103071, 20940146, 10097131
- CASP3: ExTRI2, TFactS (2 up, 0 down); PMID 10668, 35064409, 11773055
- CASP4: ExTRI2; PMID 11424091
- CASP8: TFactS, DoRothEA_A (2 up, 0 down); PMID 10671
- CAT: ExTRI2 (3 up, 0 down); PMID 36112236, 10510472, 18313715, 2209540
- CCL2: ExTRI2, CytReg, NTNU Curated (14 up, 0 down); PMID 20428211, 22869003, 35064409, 16138193, 21372295, 21310411, 20368503, 24379347 and 3 more
- CCL5: ExTRI2; PMID 25098295
- CCN2: ExTRI2, TRRUST, TFactS, NTNU Curated (23 up, 1 down); PMID 16829517, 16469114, 18798011, 26617730, 22539964, 22966006, 25896016, 15592518
- CCNA2: ExTRI2, NTNU Curated (2 up, 0 down); PMID 23216019
- CCND1: ExTRI2, TFactS, NTNU Curated, DoRothEA_A (4 up, 0 down); PMID 19499154, 15579511, 33077976, 22393285
- CCNG1: ExTRI2, NTNU Curated (3 up, 0 down); PMID 12145208
- CCR10: ExTRI2 (2 up, 0 down); PMID 18292499
- CCR4: ExTRI2; PMID 35675522
- CCR7: ExTRI2 (6 up, 0 down); PMID 31072446
- CD248: ExTRI2 (2 up, 0 down); PMID 18813310
- CD3D: TFactS, DoRothEA_A (2 up, 0 down); PMID 12324448
- CD4: ExTRI2, TFactS, GEREDB, NTNU Curated, DoRothEA_A (3 up, 6 down); PMID 8356078, 9780181, 19917777
- CD44: ExTRI2, NTNU Curated (3 up, 0 down); PMID 24064218, 35931675, 17339335, 12732217
- CD5 (CD5 molecule): ExTRI2, DoRothEA_A; PMID 11389772
- CD53: ExTRI2, DoRothEA_A; PMID 26404854
- CD6: ExTRI2, TRRUST, NTNU Curated, DoRothEA_A (2 up, 0 down); PMID 19446338
- CD69: ExTRI2; PMID 15384043
- CD79A: ExTRI2, NTNU Curated (2 up, 0 down); PMID 1409581, 14500810, 19616560, 25083921, 11600704
- CD8A: TRRUST, TFactS, SIGNOR, DoRothEA_A (4 up, 0 down); PMID 8413295
- CDH5: ExTRI2, NTNU Curated (16 up, 0 down); PMID 10828886, 17563748, 25633318, 31396656, 29510376, 22869003, 19917886, 27043280
- CDK11A: ExTRI2, TFactS, DoRothEA_A (2 up, 0 down); PMID 15087126, 20019798
- CDK11B: TFactS, NTNU Curated; PMID 15656972, 15087126
- CDK2: ExTRI2 (7 up, 0 down); PMID 33876395, 21515670, 25880398
- CDK6: ExTRI2 (2 up, 0 down); PMID 34989116
- CDKN1A: ExTRI2, TRRUST, TFactS, NTNU Curated, DoRothEA_A (10 up, 0 down); PMID 18955504, 12740370, 11424091, 25893733, 21541551, 37059338
- CDKN2A: ExTRI2, TRRUST, NTNU Curated, DoRothEA_A (13 up, 0 down); PMID 17370299, 11234019, 19240179, 22714536, 28184004, 19907431, 17339335, 15520862 and 1 more
- CGA: TFactS
- CHRNA3: TFactS
- CIRBP: ExTRI2 (2 up, 0 down); PMID 35926374
- CITED2: ExTRI2 (2 up, 0 down); PMID 11114295
- CLDN5: ExTRI2 (2 up, 0 down); PMID 36064747, 35894043
- COL2A1 (collagen type II alpha 1 chain): ExTRI2, NTNU Curated (2 up, 0 down); PMID 18044710
- COX4I1: TFactS, DoRothEA_A
- CRYAB: ExTRI2, HTRI, NTNU Curated (3 up, 0 down); PMID 19205872, 22971289
- CSF1R: ExTRI2 (2 up, 0 down); PMID 30974389, 7964503, 8761310
- CSF2: ExTRI2, TRRUST, TFactS, CytReg, GEREDB, NTNU Curated, DoRothEA_A (26 up, 6 down); PMID 12475968, 10582, 8611694, 9190901, 15907486, 7478534, 15123671, 37231959 and 2 more
- CSF3R: TRRUST, DoRothEA_A (2 up, 0 down); PMID 7964503
- CSH2: ExTRI2; PMID 25651508
- CSNK2A1: TRRUST, TFactS, NTNU Curated, DoRothEA_A (2 up, 0 down); PMID 19027835, 10849443
- CTSB: ExTRI2, TRRUST, NTNU Curated, DoRothEA_A (4 up, 0 down); PMID 10701774, 22971289, 15652460, 29463776, 22322590
- CTSL: ExTRI2; PMID 29463776
- CXCL10: ExTRI2; PMID 32012175
- CXCL11: ExTRI2; PMID 32012175
- CXCL5: ExTRI2; PMID 36477408
- CXCL8: ExTRI2, NTNU Curated (16 up, 0 down); PMID 23924923, 35739379, 22971289, 17401458, 34241740, 14625302
- CXCR4: ExTRI2, TRRUST, NTNU Curated, DoRothEA_A (8 up, 0 down); PMID 21741415, 16840440, 23856244, 17699109, 36565839, 20043076, 29791856
- CYB5D2: ExTRI2; PMID 15498585
- CYGB: ExTRI2, GEREDB (2 up, 0 down); PMID 16797742
- CYP24A1: ExTRI2, TFactS, NTNU Curated (3 up, 0 down); PMID 12048211, 19097033
- CYP4F3: ExTRI2; PMID 11424091
- DAXX: ExTRI2, NTNU Curated (5 up, 0 down); PMID 23295648
- DCTN6: ExTRI2; PMID 11424091
- DDIT3: ExTRI2, NTNU Curated (8 up, 0 down); PMID 10510472, 31025089, 24279877
- DEFB4A: GEREDB; PMID 15907486
- DHX15: ExTRI2 (2 up, 0 down); PMID 29512921
- DKK1: ExTRI2; PMID 34803487
- DLD: TFactS
- DLL4: ExTRI2 (2 up, 0 down); PMID 33000281, 29791856
- DNM1L: ExTRI2 (2 up, 0 down); PMID 37664613
- DNTT: TFactS, NTNU Curated, DoRothEA_A; PMID 8887642
- DPP3 (dipeptidyl peptidase 3): ExTRI2, NTNU Curated (3 up, 0 down); PMID 20236318
- DTX3L: ExTRI2; PMID 37255478
- DUSP6: ExTRI2, TRRUST, NTNU Curated, DoRothEA_A (2 up, 1 down); PMID 20097731, 26150526, 25294825
- ECE1: TRRUST, TFactS, SIGNOR, NTNU Curated, DoRothEA_A (6 up, 0 down); PMID 11723240, 9595399, 20019798
- EGFL7: ExTRI2; PMID 29416688
- EGR1: ExTRI2, HTRI, TRRUST, TFactS, DoRothEA_A (3 up, 0 down); PMID 19074849, 9207063, 28439269, 9010223
- EIF4EBP1: ExTRI2 (3 up, 0 down); PMID 35228525
- ELANE: TFactS
- ERBB2: ExTRI2, NTNU Curated (2 up, 0 down); PMID 15461591, 21986939, 12713734
- EREG: ExTRI2, NTNU Curated (3 up, 0 down); PMID 18948081
- ERG: ExTRI2, TRRUST, DoRothEA_A (3 up, 0 down); PMID 7731694, 28050800
- ERI1: ExTRI2; PMID 22039495
- ESM1 (endothelial cell specific molecule 1): ExTRI2; PMID 35894043
- ESRRA: ExTRI2 (3 up, 0 down); PMID 1895400, 8458329
- ETS1: NTNU Curated (3 up, 0 down); PMID 1614856, 1945412, 21584592, 8247540
- F3: ExTRI2, NTNU Curated (2 up, 0 down); PMID 8647847, 35008670
- FAS: TFactS, DoRothEA_A (2 up, 0 down); PMID 11970950
- FASLG: ExTRI2, HTRI, NTNU Curated, DoRothEA_A (11 up, 0 down); PMID 11970950, 20617570
- FGF23: ExTRI2 (2 up, 0 down); PMID 25752607, 23263654, 26148725
- FGFR4: ExTRI2; PMID 23943801
- FKBP1B (FKBP prolyl isomerase 1B): ExTRI2; PMID 16122887
- FLI1 (Fli-1 proto-oncogene, ETS transcription factor): ExTRI2, TRRUST, TFactS, NTNU Curated, DoRothEA_A (9 up, 3 down); PMID 19829305, 11991951
- FLT1: ExTRI2, TRRUST, TFactS, NTNU Curated, DoRothEA_A (18 up, 0 down); PMID 10554042, 16861237, 18625704, 30271498, 29845518, 21310411, 8940064
- FLT4: ExTRI2, NTNU Curated (7 up, 0 down); PMID 23552426, 29138337
- FLVCR1: ExTRI2, NTNU Curated (2 up, 0 down); PMID 24576667
- FN1: ExTRI2, NTNU Curated (10 up, 0 down); PMID 22357921, 25624342, 18337545, 32799885
- FOLH1 (folate hydrolase 1): TFactS
- FOS: ExTRI2, TFactS, SIGNOR, NTNU Curated, DoRothEA_A (4 up, 0 down); PMID 1722028, 8262053, 9349499, 9010223
- FOXD1: ExTRI2, TRRUST, TFactS, NTNU Curated, DoRothEA_A (5 up, 0 down); PMID 9867825, 31795213
- FOXD3: ExTRI2; PMID 23969311
- FOXF2 (forkhead box F2): ExTRI2; PMID 35994645
- FOXP3 (forkhead box P3): ExTRI2, NTNU Curated (6 up, 0 down); PMID 20427269, 20855499, 24221578, 20574810
- GADD45A: ExTRI2 (2 up, 0 down); PMID 30177839
- GALR2: ExTRI2 (6 up, 0 down); PMID 31327148, 27349435
- GATA2: ExTRI2, NTNU Curated (5 up, 0 down); PMID 16294212
- GATA3: ExTRI2 (2 up, 0 down); PMID 32350509, 30566881
- GFAP: ExTRI2; PMID 36604795
- GP5: ExTRI2, TFactS, DoRothEA_A (2 up, 0 down); PMID 15466856
- GP6: ExTRI2, TRRUST, TFactS, SIGNOR, DoRothEA_A (5 up, 0 down); PMID 12377757
- GP9: TFactS, GEREDB, NTNU Curated, DoRothEA_A (2 up, 0 down); PMID 11504709, 10194443, 15466856
- GPR17 (G protein-coupled receptor 17): ExTRI2; PMID 34853603
- GPX2: ExTRI2; PMID 35789155
- GPX4: ExTRI2; PMID 37490064
- GRPR: ExTRI2, TRRUST, TFactS, NTNU Curated, DoRothEA_A (4 up, 0 down); PMID 15300220
- HAVCR2: ExTRI2 (3 up, 0 down); PMID 37202419, 27439518
- HDAC1: ExTRI2; PMID 36604795
- HGF (hepatocyte growth factor): ExTRI2 (7 up, 0 down); PMID 15173033, 12642363
- HMGA2: ExTRI2; PMID 36652264
- HMOX1: ExTRI2, TRRUST, TFactS, GEREDB, NTNU Curated, DoRothEA_A (6 up, 0 down); PMID 10022513, 15590657, 16310515, 20348279, 37490064
- HOXB3: TFactS
- HOXB5: ExTRI2; PMID 33456563
- HPGD: ExTRI2, TRRUST, TFactS, DoRothEA_A (2 up, 0 down); PMID 10650939, 12914529
- HPSE: ExTRI2; PMID 12584571
- ICAM1: ExTRI2 (3 up, 0 down); PMID 19935876, 32012175, 18958307
- ID2: ExTRI2 (2 up, 0 down); PMID 27069114, 22608498
- IER2: TFactS
- IFNG: ExTRI2; PMID 35926374
- IGFBP1: ExTRI2, TRRUST (2 up, 0 down); PMID 21401636, 16455618
- IGKV3D-20: ExTRI2; PMID 16300938
- IGKV4-1: ExTRI2; PMID 16888027
- IKZF1 (IKAROS family zinc finger 1): ExTRI2; PMID 25301737, 26135129
- IL12RB2 (interleukin 12 receptor subunit beta 2): ExTRI2; PMID 19843578
- IL13: ExTRI2, CytReg (2 up, 1 down); PMID 25861992, 33271553, 27069114
- IL1B: ExTRI2; PMID 37995775
- IL24: CytReg (2 up, 0 down); PMID 22266280
- IL27RA: ExTRI2; PMID 32305041
- IL2RA: ExTRI2; PMID 15384043
- IL2RB: TRRUST, TFactS, DoRothEA_A (3 up, 0 down); PMID 8413220
- IL4: ExTRI2, CytReg (3 up, 0 down); PMID 25861992, 30566881, 21584592, 10706669
- IL5: ExTRI2, TRRUST, TFactS, CytReg, GEREDB, NTNU Curated, DoRothEA_A (19 up, 0 down); PMID 10212281, 17845581, 16373364, 25861992, 33271553, 27069114
- IL7R: ExTRI2, NTNU Curated (4 up, 0 down); PMID 21148801
- ILK: ExTRI2, NTNU Curated (3 up, 0 down); PMID 19334037
- ISLR: ExTRI2; PMID 32128839
- ITGA10: ExTRI2, NTNU Curated (4 up, 0 down); PMID 16684505, 17726260
- ITGA2B: ExTRI2, TFactS, NTNU Curated (2 up, 0 down); PMID 14673175, 15466856, 8417360
- ITGA3: NTNU Curated (2 up, 0 down); PMID 23094960
- ITGA5: ExTRI2, GEREDB, DoRothEA_A (3 up, 0 down); PMID 11691823
- ITGAV: TFactS
- ITGB2: ExTRI2, GEREDB (4 up, 0 down); PMID 15940256, 30536626, 10363158
- ITGB3: ExTRI2, TRRUST, DoRothEA_A (5 up, 0 down); PMID 11556732, 10048576, 11795259, 11424091, 14704859
- ITGB6: ExTRI2 (3 up, 0 down); PMID 30998970, 32461784
- ITPR1: ExTRI2 (2 up, 0 down); PMID 34378314
- ITPR2: ExTRI2 (2 up, 0 down); PMID 24496246
- ITPR3: ExTRI2; PMID 19050248
- JUN: ExTRI2, GEREDB; PMID 9178763, 21732343
- JUNB: ExTRI2, GEREDB, NTNU Curated (6 up, 0 down); PMID 9178763, 22107829, 25145835
- KDR: ExTRI2, TFactS, GOA, GEREDB, NTNU Curated (11 up, 0 down); PMID 11049987, 12464608, 29904943, 33210432, 27626484, 21081489, 35894043
- KIF14: ExTRI2 (6 up, 0 down); PMID 33239895, 31823805, 33203790
- KIR2DL4: ExTRI2; PMID 18945643
- KRT14: TFactS
- KRT8: ExTRI2, TFactS (2 up, 0 down); PMID 7683460, 7507230
- LAIR1 (leukocyte associated immunoglobulin like receptor 1): ExTRI2 (2 up, 0 down); PMID 29915163
- LCK: TRRUST, TFactS, DoRothEA_A (2 up, 0 down); PMID 7970721
- LCN2: ExTRI2; PMID 37672148
- LEFTY2: ExTRI2; PMID 16455618
- LINC00278: ExTRI2; PMID 35532293
- LINC01016: ExTRI2 (2 up, 0 down); PMID 37550275
- LMO2: ExTRI2, NTNU Curated (2 up, 0 down); PMID 15893977, 15994290
- LPA (lipoprotein(a)): ExTRI2 (4 up, 0 down); PMID 29064597, 22267484
- LTB: ExTRI2, TFactS, NTNU Curated, DoRothEA_A (3 up, 0 down); PMID 22742857
- LYZ: TFactS, GEREDB; PMID 15907486
- MCL1: TFactS, NTNU Curated, DoRothEA_A (5 up, 0 down); PMID 21423203
- MDM2: ExTRI2, TRRUST, TFactS, DoRothEA_A (4 up, 3 down); PMID 11424091, 12145208, 30177839
- MDM4: ExTRI2, NTNU Curated (2 up, 0 down); PMID 18172009
- MEF2C: ExTRI2; PMID 15501228
- MET: ExTRI2, TFactS, GEREDB, NTNU Curated, DoRothEA_A (15 up, 0 down); PMID 8934537, 18181172, 11857377, 14760865, 16867875, 12642363, 14662117, 11527416 and 4 more
- METTL3: ExTRI2; PMID 35987795
- MEX3A: ExTRI2; PMID 34976441
- MGAT2 (alpha-1,6-mannosyl-glycoprotein 2-beta-N-acetylglucosaminyltransferase): ExTRI2; PMID 10749681
- MGAT4A: ExTRI2; PMID 23001868, 20015870
- MGAT5: ExTRI2, TRRUST, TFactS, GEREDB, NTNU Curated, DoRothEA_A (10 up, 0 down); PMID 10438459, 10646865, 10571019, 8900148, 10749681, 23001868
- MIMT1: ExTRI2, NTNU Curated (2 up, 0 down); PMID 1741383
- MIR126: ExTRI2 (3 up, 0 down); PMID 20671229, 24107596, 23811937, 27870587
- MIR27A: ExTRI2; PMID 27612006
- MLIP: ExTRI2; PMID 12740370
- MMP1: ExTRI2, TRRUST, GOA, NTNU Curated, DoRothEA_A (62 up, 2 down); PMID 15972796, 16278291, 17283078, 10949659, 11556732, 21244711, 20826544, 16569638 and 40 more
- MMP10: ExTRI2, TRRUST; PMID 20432469
- MMP13: ExTRI2, TRRUST, TFactS, SIGNOR, GEREDB, NTNU Curated, DoRothEA_A (11 up, 0 down); PMID 22270366, 8683934, 16127276, 18639639, 11852231, 9138284, 33454022, 19142229 and 5 more
- MMP14 (matrix metallopeptidase 14): ExTRI2 (3 up, 0 down); PMID 24719561, 12898591, 11297247, 17475671
- MMP2: ExTRI2, NTNU Curated, DoRothEA_A (23 up, 0 down); PMID 12039986, 12122099, 16391805, 17088079, 15492268, 16722933, 16894529, 32099396 and 9 more
- MMP3: ExTRI2, HTRI, TRRUST, TFactS, GEREDB, NTNU Curated, DoRothEA_A (21 up, 1 down); PMID 12034715, 10358095, 10949659, 11556732, 8683934, 16652151, 16127276, 18639639 and 26 more
- MMP7: ExTRI2, NTNU Curated (6 up, 0 down); PMID 11103822
- MMP9: ExTRI2, TRRUST, TFactS, SIGNOR, NTNU Curated, DoRothEA_A (48 up, 4 down); PMID 22270366, 10949659, 11556732, 15949416, 16722933, 22206665, 14734780, 34123781 and 35 more
- MPL: ExTRI2, TFactS, NTNU Curated, DoRothEA_A (4 up, 0 down); PMID 15466856, 8639837
- MTRR: TFactS
- MUC4: ExTRI2, TRRUST, SIGNOR, NTNU Curated (4 up, 0 down); PMID 19757157
- MUC5AC: ExTRI2, HTRI, NTNU Curated (7 up, 2 down); PMID 18676374, 37231959
- MUL1: ExTRI2; PMID 17105652
- MYB: ExTRI2, HTRI, TRRUST, TFactS, DoRothEA_A (2 up, 0 down); PMID 8999884, 7848925, 7572352
- MYC: ExTRI2 (3 up, 0 down); PMID 8290253, 17913746, 24968297, 18059336
- MYCN: NTNU Curated; PMID 9285565
- MZF1: ExTRI2; PMID 34773072
- NCR1: ExTRI2; PMID 22608498
- NFE2L2: ExTRI2 (2 up, 0 down); PMID 37490064
- NFIL3: ExTRI2; PMID 32350509
- NKX3-1: ExTRI2, TRRUST, NTNU Curated (4 up, 0 down); PMID 20842667
- NLRP3: ExTRI2; PMID 35611792
- NMI (N-myc and STAT interactor): ExTRI2 (3 up, 0 down); PMID 15996661
- NOS2: ExTRI2, NTNU Curated (4 up, 0 down); PMID 11768239, 12896968, 10593906
- NOS3: ExTRI2, TFactS, NTNU Curated, DoRothEA_A (2 up, 0 down); PMID 15180995, 23632416
- NOTCH4: ExTRI2 (2 up, 0 down); PMID 33000281
- NOX4: ExTRI2; PMID 22966006
- NPR1: ExTRI2, NTNU Curated (18 up, 0 down); PMID 16517010, 18651838, 19487584, 20864529
- NR1I2: ExTRI2, Pavlidis2021 (7 up, 0 down); PMID 25265064, 31739702, 30114438, 22952895
- NR2F1 (nuclear receptor subfamily 2 group F member 1): NTNU Curated; PMID 11784326
- NR2F2: ExTRI2, TFactS, NTNU Curated (4 up, 0 down); PMID 15541767
- NR4A1: ExTRI2, GOA (2 up, 0 down); PMID 31146003
- NRAS: ExTRI2; PMID 28198367
- NRP1: ExTRI2, GEREDB, NTNU Curated, DoRothEA_A (2 up, 0 down); PMID 12613541, 11522285
- NTN1: ExTRI2; PMID 19940358
- NUP62: ExTRI2; PMID 9762895
- OCLN: ExTRI2; PMID 36064747
- OLR1: ExTRI2; PMID 10085242
- OPRD1: ExTRI2, TFactS, NTNU Curated (7 up, 0 down); PMID 11583993
- ORMDL3: ExTRI2, NTNU Curated (3 up, 0 down); PMID 22546552
- OSM: ExTRI2; PMID 26934912
- PARP1: ExTRI2, TRRUST, GEREDB, NTNU Curated, DoRothEA_A (8 up, 1 down); PMID 11973649, 24448423, 10435618
- PAX5: ExTRI2; PMID 17977828
- PAX7: ExTRI2; PMID 36636367
- PCNA: ExTRI2; PMID 17546598
- PCYT1A: ExTRI2, TFactS, NTNU Curated (9 up, 0 down); PMID 12642588, 16157598, 19168148
- PDGFA: ExTRI2, NTNU Curated (8 up, 0 down); PMID 15297375
- PDGFD: ExTRI2, NTNU Curated (5 up, 0 down); PMID 16189269
- PDGFRA: ExTRI2 (2 up, 0 down); PMID 16192649
- PDLIM7: ExTRI2; PMID 15555331, 15949416
- PDPN: ExTRI2, NTNU Curated; PMID 23552426
- PECAM1: ExTRI2, TFactS, NTNU Curated; PMID 8955189, 19917886
- PERP: ExTRI2, NTNU Curated (2 up, 0 down); PMID 12145208
- PF4: ExTRI2, TRRUST, TFactS, NTNU Curated, DoRothEA_A (16 up, 0 down); PMID 12609849, 23848403, 14673175, 21931859, 9874259, 12732210, 16141689
- PFN2: ExTRI2 (4 up, 0 down); PMID 34238215
- PGP: ExTRI2; PMID 24602286
- PGR: ExTRI2; PMID 23874775
- PIM3: ExTRI2, GEREDB (6 up, 0 down); PMID 19154409, 27525970
- PKD1: ExTRI2; PMID 16510125
- PLAU: ExTRI2, TRRUST, TFactS, GEREDB, NTNU Curated, DoRothEA_A (24 up, 0 down); PMID 10211993, 11556732, 20645833, 18772901, 8683934, 16127276, 15247905, 9185999 and 19 more
- PLEK: ExTRI2; PMID 17991888, 17872466
- POU1F1: ExTRI2; PMID 10652292
- PPP2CA: NTNU Curated (2 up, 0 down); PMID 19750005
- PRAP1: ExTRI2 (4 up, 0 down); PMID 12971829, 9032015, 15592518, 15699632, 21225469, 15247905
- PRDX1: ExTRI2 (2 up, 0 down); PMID 29275566, 31118684
- PRKCA: ExTRI2; PMID 12632071
- PRL: ExTRI2, TRRUST, TFactS, NTNU Curated, DoRothEA_A (22 up, 0 down); PMID 12200232, 21401636, 11222776, 8524243, 19887646, 10652292, 12242337, 12668863 and 7 more
- PROM1: ExTRI2; PMID 27255419
- PRRX1: ExTRI2; PMID 28737764
